ALYREF: pathway-derived functional interactions
Reactome functional interaction network. Organism: Homo sapiens.

ALYREF acts on [catalysis, same complex, shared input] ACIN1, AQR, BCAS2, BUD13, BUD31, C9ORF78, CACTIN, CASC3, CCDC12, CDC5L, CRNKL1, CTNNBL1, CWC15, CWC22, CWC25, CWC27, DDX41, DHX16, DHX35, DHX38, DHX8, EIF4A3, FAM32A, FAM50A, GPATCH1, GPKOW, HSPA8, ISY1, LENG1, MAGOH, MAGOHB, MFAP1, NKAP, NSRP1, NXF1, NXF2, NXT1, PLRG1, PNN, PPIE, PPIG, PPIL1, PPIL2, PPIL3, PPIL4, PPWD1, PRCC, PRKRIP1, PRPF18, PRPF19, PRPF38A, RBM22, RBM8A, RBMX2, RNF113A, RNPS1, SAP18, SDE2, SLU7, SNIP1, SNW1, STEEP1, SYF2, UBL5, UPF3B, WBP4, WDR70, XAB2, YJU2, ZMAT2, ZNF830.
ALYREF acts on [catalysis, shared input] CWF19L2, GCFC2, TFIP11.
ALYREF acts on and is acted on by [catalysis, same complex, shared input] DHX15, PQBP1, WBP11.
ALYREF is acted on by [activation, same complex, shared input] AAAS, NDC1, NUP107, NUP133, NUP153, NUP155, NUP160, NUP188, NUP205, NUP210, NUP214, NUP35, NUP37, NUP42, NUP43, NUP50, NUP54, NUP58, NUP62, NUP85, NUP88, NUP93, NUP98, POM121, POM121C, RAE1, RANBP2, SEC13, SEH1L, TPR.
ALYREF is acted on by [activation] GLE1.
ALYREF is acted on by [catalysis, same complex, shared input] CLP1, CPSF6, CPSF7, NUDT21, PCF11.
ALYREF is functionally linked, without direction, to [same complex, shared input] CCAR1, CDC40, CHERP, CHTOP, CPSF1, CPSF2, CPSF3, CPSF4, CSTF1, CSTF2, CSTF2T, CSTF3, DDX23, DDX39A, DDX39B, DDX42, DDX46, DDX5, DHX9, DNAJC8, EFTUD2, FIP1L1, FUS, GTF2F1, GTF2F2, HNRNPA1, HNRNPA2B1, HNRNPA3, HNRNPC, HNRNPD, HNRNPF, HNRNPH1, HNRNPH2, HNRNPK, HNRNPL, HNRNPM, HNRNPR, HNRNPU, IK, LSM2, LSM3, LSM4, LSM5, LSM6, LSM7, LSM8, MTREX, NCBP1, NCBP2, PABPN1, PAPOLA, PCBP1, PCBP2, PHF5A, POLDIP3, POLR2A, POLR2B, POLR2C, POLR2D, POLR2E, POLR2F, POLR2G, POLR2H, POLR2I, POLR2J, POLR2K, POLR2L, PPIH, PRP4K, PRPF3, PRPF31, PRPF4, PRPF40A, PRPF6, PRPF8, PTBP1, PUF60, RBM10, RBM17, RBM25, RBM39, RBM42, RBM5, RBMX, SARNP, SART1, SF3A1, SF3A2, SF3A3, SF3B1, SF3B2, SF3B3, SF3B4, SF3B5, SF3B6, SLBP, SMNDC1, SMU1, SNRNP200, SNRNP27, SNRNP40, SNRNP70, SNRPA, SNRPA1, SNRPB, SNRPB2, SNRPC, SNRPD1, SNRPD2, SNRPD3, SNRPE, SNRPF, SNRPG, SNRPN, SNU13, SRRM1, SRRM2, SRRT, SRSF1, SRSF10, SRSF11, SRSF12, SRSF2, SRSF3, SRSF4, SRSF5, SRSF6, SRSF7, SRSF8, SRSF9, SUGP1, SYMPK, TCERG1, THOC1, THOC2, THOC3, THOC5, THOC6, THOC7, TRA2B, TXNL4A, U2AF1, U2AF1L4, U2AF2, U2SURP, USP39, WDR33, YBX1, ZC3H11A.
ALYREF is functionally linked, without direction, to [same complex] CD2BP2, ELAVL1, ELAVL2, HNRNPA0, HNRNPUL1.
ALYREF is functionally linked, without direction, to [shared input] EIF4E, HTATSF1, PPP1R8.